Pathway figure: Evobrutinib, a covalent Bruton’s tyrosine kinase inhibitor: Mass balance, elimination route, and metabolism in healthy participants
Paper: Evobrutinib, a covalent Bruton’s tyrosine kinase inhibitor: Mass balance, elimination route, and metabolism in healthy participants. Holger Scheible, et al. Clin Transl Sci. 2021 Nov;14(6):2420-2430. PMC8604242, F6

Caption: Proposed metabolic pathway of evobrutinib in humans. Identified metabolites and their occurrence in the corresponding matrices: plasma, urine, and feces. The thickness of lines is indicative of the relative importance of the metabolic pathways, as deduced from concentrations of circulating metabolites at their maximum plasma concentration (Cmax). Note that due to the high number of metabolites found, not all metabolites identified in the present study are displayed. Acetyl, acetylation; Conj, conjugation; Cys, cysteine; CysGly, cysteinyl glycine; Dehydro, dehydrogenation; F, feces; Gluc, glucuronidation; NAcCys, N‐acetyl cysteine; Oxid, oxidation; P, plasma; Sulf, sulfation; U, urine
